polynucleotide 5'-phosphatase (EC 3.1.3.33): catalytic mechanism

RNA triphosphatase is an essential mRNA processing enzyme that catalyses the first step in cap formation. Capping entails three enzymatic reactions in which the 5' triphosphate end of pre-mRNA is hydrolysed to a 5' diphosphate by RNA triphosphatase, then capped with GMP by RNA guanylyltransferase, and methylated by RNA methyltransferase. Each of the capping activities is essential for cell growth. Yeast RNA triphosphatase forms a heteromeric complex with the yeast RNA guanylyltransferase . The binding serves two purposes, firstly, the interaction stimulates guanylyltransferase activity by enhancing the affinity of RNA guanylyltransferase for GTP. Secondly the tethering facilitates the recruitment of the triphosphatase to the RNA polymerase II elongation complex. The structure reveals a novel active site fold, a topologically closed trisphosphate tunnel formed from an eight stranded beta barrel.
Reference protein: mRNA-capping enzyme subunit beta, CET1 (O13297) of Saccharomyces cerevisiae (strain ATCC 204508 / S288c) (Baker's yeast)
Reaction: water (CHEBI:15377) + 5'-phosphopolynucleotide (CHEBI:1981) => polynucleotide (CHEBI:15986) + phosphoric acid (CHEBI:26078)

Mechanism proposal 1 (rating 3 of 3): The 5'-phosphopolynucleotide substrate is hydrolysed into its polynucleotide and phosphate components. Structural data suggests a mechanism whereby acid residues located on the floor of the tunnel coordinate a catalytically essential divalent cation that in turn coordinates the gamma-phosphate. The metal ion activates the gamma-phosphate for attack by water and stabilises a pentavalent phosphorous transition state in which the attacking water is apical to the beta-phosphate leaving group. The basic side chains of Arg393, Lys409 and Lys456 stabilise the developing negative charge on the gamma-phosphate in the transition state.
Step 1. 
References: Structure and mechanism of yeast RNA triphosphatase: an essential component of the mRNA capping apparatus. (PMID:10589681); Divalent metal requirements for catalysis and stability of the RNA triphosphatase from Trypanosoma cruzi (PMID:16887207)

Catalytic residues:
- Glu305 (Glu305 in PDB 1d8h chain A, CATH 3.20.100.10): metal ligand
- Glu496 (Glu496 in PDB 1d8h chain A, CATH 3.20.100.10): metal ligand
- Arg393 (Arg393 in PDB 1d8h chain A, CATH 3.20.100.10): electrostatic stabiliser
- Lys409 (Lys409 in PDB 1d8h chain A, CATH 3.20.100.10): electrostatic stabiliser
- Lys456 (Lys456 in PDB 1d8h chain A, CATH 3.20.100.10): electrostatic stabiliser
- Glu307 (Glu307 in PDB 1d8h chain A, CATH 3.20.100.10): metal ligand
